EC 2.7.11.25: mitogen-activated protein kinase kinase kinase (BRENDA) (part 2 of 6)
Expression in Homo sapiens: down-regulated (the MLK4 promoter is hypermethylated in proneural tumors with isocitrate dehydrogenase 1 (IDH1) mutation, suggesting that epigenetic silencing is one mechanism by which MLK4 is expressed at lower levels in proneural gliobalstomas) [Kim 2016]; up-regulated (mixed lineage kinase 4 (MLK4) is overexpressed in mesenchymal but not proneural glioma stem cells. gene MLK4 is significantly upregulated in mesenchymal glioma spheres by 4fold or more compared with proneural spheres and/or somatic cell types including normal neural progenitors and astrocytes. MLK4 expression is enriched in the stemness-associated ALDEFLUOR-positive subpopulations in MES 83 glioma spheres) [Kim 2016]
Localisation in Homo sapiens: ectopic expression of B-Raf in cutaneous melanoma cells [Calipel 2003]; cytoplasm [Shi 2006]; plasma membrane (to a lesser degree) [Shi 2006]
Source tissue in Homo sapiens: 16HBE14o cell (bronchial epithelial cell line) [Zhou 2003]; bronchus [Zhou 2003]; epithelial cell (bronchial) [Zhou 2003]; macrophage [Jia 2005]; brain [Takeda 2003]; neuron [Takeda 2003]; melanocyte [Calipel 2003]; MKT-BR cell (choroidal cancer cell line, expresses V599E mutant enzyme) [Calipel 2003]; OCM-1 cell (choroidal cancer cell line, expresses V599E mutant enzyme) [Calipel 2003]; SP-6.5 cell (choroidal cancer cell line, expresses V599E mutant enzyme) [Calipel 2003]; breast [Samanta 2004]; breast cancer cell (high expression level of MEKK3) [Samanta 2004]; neuroglioma cell [Samanta 2004]; ovarian cancer cell (high expression level of MEKK3) [Samanta 2004]; ovary [Samanta 2004]; HEK-293 cell [Xu 2004, Takeda 2007, Chen 2006, Shi 2006, Schichl 2011]; HeLa cell [Xu 2004, Sun 2010, Schichl 2011]; epithelium (of skin) [Robitaille 2005]; keratinocyte (DLK acts as a key regulator of keratinocyte terminal differentiation and cornification) [Robitaille 2005]; skin [Robitaille 2005]; HEK-293 cell (embryonic kidney cell line) [Du 2003]; synovial fibroblast [Faour 2006]; keratinocyte [Bettinger 2007]; A-549 cell [Oida 2007]; lung cancer cell line [Oida 2007]; H1299 cell, MRC-9 cell [Oida 2007]; WI-38 cell [Oida 2007]; B-lymphocyte [Shi 2006]; BJAB cell [Shi 2006]; RAJI cell [Shi 2006]; breast carcinoma cell [Cuevas 2007]; carcinoma cell line (A-Raf is rarely mutated in human cancers) [Cuevas 2007]; MOLT-4 cell (mutated A-Raf) [Cuevas 2007]; renal cell carcinoma cell (c-Raf) [Cuevas 2007]; fibroblast [Symons 2006]; HeLa cell (TAK1) [Symons 2006]; JURKAT cell (MLK3) [Symons 2006]; HEK-293T cell [Sun 2010]; umbilical vein endothelial cell [Schichl 2011]; A-375 cell [Tan 2015]; Huh-7 cell [Tan 2015]; astrocyte [Kim 2016]; glioblastoma cell [Kim 2016]; mesenchyme [Kim 2016]; mixed lineage kinase 4 (MLK4) is overexpressed in mesenchymal but not proneural glioma stem cells, GSCs [Kim 2016]; proneural glioma stem cell [Kim 2016]
Post-translational modification in Homo sapiens: phosphoprotein (phosphorylation activates the enzyme) [Takeda 2003]; phosphoprotein (MLTKalpha is phosphorylated by PKNalpha, probably at the C-terminal alpha-motif) [Takahashi 2003]; phosphoprotein (MEKK2 and MEKK3 are phosphorylated at the N-terminus and thereby activated by kinase WNK1, residues K385 and K391, respectively, are involved) [Xu 2004]; phosphoprotein (phosphorylation at Ser526 and Thr530 in the activation loop is required for MEKK3 activation, dephosphorylation is blocked by binding to protein 14-3-3) [Fritz 2006]; phosphoprotein [Sun 2010]; ubiquitination (the PHD domain of MEKK1 mediates its Lys63-linked autoubiquitination, leading to a stabilized interaction with other proteins. Autoubiquitination of MEKK1 strongly depends on its kinase activity, as well as the presence of TRAF2) [Schichl 2011]
Variants in Homo sapiens: D270A (site-directed mutagenesis of COT30-397, inactive mutant) [Jia 2005]; construction of a kinase-defective MTLKalpha mutant, expression of a kinase-defective PKNalpha mutant results in inhibition of MLTKalpha activity and p38 kinase induction [Takahashi 2003]; the BRAF gene is mutated in several cancers, especially in cutaneous melanoma [Calipel 2003]; V599E (naturally occurring mutation of cancer cells, the mutation leads to 10fold increased enzyme activity compared to the wild-type enzyme, and constitutive, Ras-independent activation, siRNA-mediated depletion of the mutant enzyme diminishes the enzyme activity and also cell proliferation) [Calipel 2003]; MEKK3 overexpression confers resistance to apoptosis through activation of NF-kappaB [Samanta 2004]; D169A (site-directed mutagenesis, the kinase-dead mutation of TAO2-1 does not influence the ERK5 activation level) [Xu 2004]; K385M (site-directed mutagenesis of MEKK2, inactive mutant enzyme) [Xu 2004]; K391M (site-directed mutagenesis of MEKK3, inactive mutant enzyme) [Xu 2004]; overexpression of WNK1 in HEK293 cells leads to increased enzyme activity, a kinase-dead mutation of MEKK1 does not influence the ERK5 activation level [Xu 2004]; overexpression of DLK in cultured keratinocytes results in altered features of the cell concerning suprabasal localization, cell shape, compacted cytoplasm, DNA fragmentation, and regulation of filaggrin expression, which is upregulated, terminally differentiated phenotype, the transglutaminase activity is increased leading to cornified cell envelope formation, overview [Robitaille 2005]; K391A (site-directed mutagenesis of MEKK3, the mutant shows highly reduced activity compared to the wild-type enzyme) [Fritz 2006]; S526A (site-directed mutagenesis of MEKK3, the mutant shows highly reduced activity compared to the wild-type enzyme) [Fritz 2006]; S526D (site-directed mutagenesis of MEKK3, the mutant shows reduced activity compared to the wild-type enzyme) [Fritz 2006]; S526E (site-directed mutagenesis of MEKK3, the mutant shows reduced activity compared to the wild-type enzyme) [Fritz 2006]; T530A (site-directed mutagenesis of MEKK3, the mutant shows highly reduced activity compared to the wild-type enzyme) [Fritz 2006]; T530D (site-directed mutagenesis of MEKK3, the mutant shows highly reduced activity compared to the wild-type enzyme) [Fritz 2006]; T530E (site-directed mutagenesis of MEKK3, the mutant shows highly reduced activity compared to the wild-type enzyme) [Fritz 2006]
Variants in Homo sapiens: E1372Q (site-directed mutagenesis, the MTK1 mutant shows altered substrate specificity comapred to the wild-type enzyme) [Takekawa 2005]; K1371D (site-directed mutagenesis, MTK1 mutant catalytic site mutant, inactive mutant, no interaction with substrate MKK6 docking site mutants) [Takekawa 2005]; K1371E (site-directed mutagenesis, MTK1 mutant catalytic site mutant, inactive mutant, no interaction with substrate MKK6 docking site mutants) [Takekawa 2005]; K1371G (site-directed mutagenesis, MTK1 mutant catalytic site mutant, inactive mutant, no interaction with substrate MKK6 docking site mutants) [Takekawa 2005]; K1371R (site-directed mutagenesis, MTK1 mutant catalytic site mutant, inactive mutant, no interaction with substrate MKK6 docking site mutants) [Takekawa 2005]; Q1254E (site-directed mutagenesis, the MEKK1 mutant shows altered substrate specificity comapred to the wild-type enzyme) [Takekawa 2005]; K7A (considerably weakens the affinity with MEK5 PB1, dilution is endothermal) [Hu 2007]; K7R (sustains the strong binding affinity, Kd is 0.37 micromol, dilution is exothermal like with wild-type) [Hu 2007]; R14A (binds to MEK5 PB1 with binding affinity of Kd 0.5 micromol, comparable to that of wild-type, dilution is endothermal) [Hu 2007]; R5A (binding affinity decreases greatly to 1.6 micromol, dilution is endothermal) [Hu 2007]; R76A (binds to MEK5 PB1 with binding affinity of Kd 0.22 micromol comparable to that of wild-type, dilution is endothermal) [Hu 2007]; deletion of the CRIB domain of MEKK4 diminishes but does not abolish Cdc42 binding [Bettinger 2007]; MEKK1 knockdown in invasive human breast carcinoma cells leads to reduced uPA expression, cell migration, and invasiveness [Cuevas 2007]; T516A/S520A (MEKK3 with double alanine mutations can not bind the catalytic subunit of protein phosphatase 2a) [Sun 2010]; T516E/S520D (double mutant, MEKK3 is phosphorylated at Thr-516 and Ser-520 within the kinase activation loop by protein phosphatase 2a) [Sun 2010]; lentiviral, shRNA-mediated MEKK1 knockdown in HUVEC. Generation of a dominant negative MEKK1 mutant [Schichl 2011]; D13A (site-directed mutagenesis, the mutation of the conserved Asp13 of MEKK3 to Ala completely abolishes the binding between CCM2ct and MEKK3nt) [Wang 2015]; E3A (site-directed mutagenesis, the mutation of the nonconserved Glu3 of MEKK3 to Ala causes a 2fold reduction of the binding affinity between CCM2ct and MEKK3nt) [Wang 2015]; I10D (site-directed mutagenesis, the mutation completely abolishes the binding between CCM2ct and MEKK3nt) [Wang 2015]
Variants in Homo sapiens: K14D (site-directed mutagenesis, the mutation completely abolishes the binding between CCM2ct and MEKK3nt) [Wang 2015]; K17D (site-directed mutagenesis, the mutation completely abolishes the binding between CCM2ct and MEKK3nt) [Wang 2015]; K7D (site-directed mutagenesis, the mutation completely abolishes the binding between CCM2ct and MEKK3nt) [Wang 2015]; MLK4 silencing with the short hairpin RNA (shRNA) technique [Kim 2016]
Subunits in Homo sapiens: COT30-467 forms very tightly bound complexes with p105DELTAN which remain intact at 2-4 M urea [Jia 2005]; the MLTKalpha C-terminus possesses an alpha-motif in vicinity to the leucine zipper, the alpha-motif is supposed to be a regulatory and phosphorylation site [Takahashi 2003]; DLK is a dual leucine zipper-bearing protein [Robitaille 2005]; monomer (in solution, NMR spectroscopy) [Hu 2007]; MEKK1 has a kinase domain at its C-terminus, and a PHD domain at its N-terminus responsible for its E3 ligase activity [Schichl 2011]
Molecular weight in Homo sapiens: 45000 Da (recombinant single COT30-397, gel filtration) [Jia 2005]; 200000 Da (about, recombinant aggregated COT30-397, gel filtration) [Jia 2005]; 600000 Da (about, recombinant aggregated, p105DELTAN-complexed COT30-467) [Jia 2005]
pH optimum in Homo sapiens: 7.5 (assay at) [Zhou 2003, Jia 2005, Takahashi 2003]; 7.4 (assay at) [Robitaille 2005, Du 2003]; 7.4-7.5 (assay at) [Fritz 2006]
Temperature optimum in Homo sapiens: 30 °C (assay at) [Zhou 2003, Xu 2004, Robitaille 2005, Fritz 2006, Du 2003]; 22 °C (assay at room temperature) [Jia 2005]; 25 °C (assay at) [Takahashi 2003]
Stability in Homo sapiens: binding of p105 increases the solubility and stability of COT, but decreases catalytic activity [Jia 2005]
Crystal structure in Homo sapiens: 10 mg/ml TAK1-TAB1 by hanging-drop method at 20°C, mixing of 0.004 ml of protein solution with 0004 ml of reservoir solution containing 0.65-0.75 M sodium citrate, 0.2 M NaCl, 0.1 M Tris, pH 7.0, and 5 mM adenosine, X-ray diffraction structure determination and analysis, molecular replacement with inactive TAK1-TAB1 structure, PDB cID 2YIY, as search model [Tan 2015]; purified recombinant RAS-binding domain (RBD) from human B-RAF kinase, by microbatch-under-oil crystallization method at 18°C, X-ray diffraction structure determination and analysis at 2.0 A resolution [Aramini 2015]
Cloning in Homo sapiens: expression of FLAG-tagged COT30-467 and COT30-397 in a stable and soluble form when co-expressed with the C-terminal part of p105, complex formation with p105 reduces the kcat value of COT30-397 but increases the expression level, expression of wild-type and mutant COT30-397s in Spodoptera frugiperda Sf9 cells using the baculovirus infection system [Jia 2005]; expression of FLAG-tagged MEKK3 in HEK293T and HeLa cells, co-expression of NF-kappaB [Channavajhala 2005]; expression of wild-type and inactive mutant enzymes in HEK293T cells and in COS-7 cells as HA-tagged proteins [Takahashi 2003]; overexpression of the mutant enzyme V599E in COS cells leading to 10.7fold increased activity [Calipel 2003]; stable expression of HA-tagged MEKK3 in HEK293, U373, and Hep3B cells, the expression of MEKK3 blocks the TRAIL-mediated activation of the apoptosis pathway and increases cell resistance to cytotoxic agents such as doxorubicin, daunorubicin, camptothecin, and paclitaxel, overview, TRAIL is a TNF-related apoptosis-inducing ligand [Samanta 2004]; expression of wild-type and mutant MAP3Ks, MEKK1-4 and TAO2-1, in HEK293 cells, co-expression of ERK5 and WNK1 [Xu 2004]; expression of DLK in cultured keratinocytes using the adenovirus transfection method [Robitaille 2005]; expression of His- or FLAG-tagged wild-type and mutant MEKK3s in HEK293 EBNA cells, co-expression of substrate GST-HA-tagged MKK6 substrate [Fritz 2006]; co-expression of FLAG-tagged MTK1 and wild-type and mutant HA-tagged MKK6 in COS-7 cells, direct and immunoprecipitation study [Takekawa 2005]; amplified MEKK3 PB1 DNA fragments inserted between NdeI/XhoI sites of pET22b and wild-type MEKK3 PB1 with a C-terminal His tag expressed in Escherichia coli BL21 (DE3) cells, MEKK3 PB1 mutants expressed in Escherichia coli Rosetta cells [Hu 2007]; expressed in COS-7 cells and in yeast [Bettinger 2007]; subcloned into the HA-tagged mammalian expression vector pcDNA3.1 [Sun 2010]
Purification in Homo sapiens: purification of recombinant wild-type and mutant COT30-397s, free or complexed to p105DELTAN, and of p105DELTAN-complexed recombinant COT30-467 from Sf9 insect cells by anti-Flag immunoaffinity chromatography, the purification of free COT30-467 is not possible due to its extremely low expression level in absence of p105DELTAN [Jia 2005]; by gel filtration [Hu 2007]
Application in Homo sapiens: analysis (proline cis-trans isomerization of MEKK3 PB1 of the Gln38-Pro39 bond, first case of structural heterogeneity within PB1 domains, major difference between both isomers in the Pro39 region. Residues Gly37-Leu40 form a type VIb beta-turn in the cis conformation, whereas no obvious character of beta-turn is observed in the trans conformation. Internal motions in the beta3/beta4-turn on a microsecond-millisecond time scale) [Hu 2007]; medicine (stress kinase MEKK1-induced MMP-1 expression in human arthritis-affected synovial cells is mediated, in large part, by c/EBPbeta (NF-kappaBp65) promoter transactivation) [Faour 2006]; ASK2, a highly related serine/threonine kinase to ASK1, functions as a MAP3K only in a heteromeric complex with ASK1 [Takeda 2007]; two isoforms of MEKK4, monitors the integrity of the actin cytoskeleton and regulates its recovery from osmotic stress, MEKK4 and TRAF4 are involved in the process of neurulation [Bettinger 2007]; medicine cleavage of MEKK1 and caspase-3 is highly increased in adenovirus-mediated overexpression of melanoma differentiation-associated gene-7–treated H1299-dnIkappaBalpha tumors than in adenovirus-mediated overexpression of melanoma differentiation-associated gene-7–treated H1299-Neo tumors [Oida 2007]; medicine (GCKR facilitates both canonical and noncanonical Wnt signaling in B lymphocytes) [Shi 2006]; medicine (gene amplification and corresponding increased Tpl-2 expression in some human breast cancers) [Cuevas 2007]
Names used in Homo sapiens: MAPKKK6 [Wang 1998, Takeda 2007]; mitogen-activated protein kinase kinase kinase 6 [Wang 1998]; extracellular signal-regulated kinase kinase kinase-1 [Zhou 2003]; MAP kinase kinase kinase 1 [Zhou 2003]; MEKK1 [Zhou 2003, Du 2003, Takekawa 2005, Faour 2006, Chen 2006, Oida 2007, Cuevas 2007, Schichl 2011]; mitogen-activated protein kinase kinase kinase-1 [Zhou 2003]; cancer osaka thyroid [Jia 2005]; COT [Jia 2005, Channavajhala 2005]; COT30-397 [Jia 2005]; COT30-467 [Jia 2005]; MAP3K [Jia 2005, Channavajhala 2005, Xu 2004, Takeda 2007, Chen 2006]; MAPK kinase kinase [Jia 2005, Takahashi 2003]; MAP kinase kinase kinase 3 [Channavajhala 2005]; MAPKKK [Channavajhala 2005, Takeda 2003, Takahashi 2003, Takekawa 2005, Bettinger 2007]; MEKK3 [Channavajhala 2005, Samanta 2004, Xu 2004, Fritz 2006, Takekawa 2005, Hu 2007, Cuevas 2007, Sun 2010, Wang 2015]; MEKK4 [Channavajhala 2005, Takekawa 2005, Bettinger 2007, Cuevas 2007]; TAK1 [Channavajhala 2005, Takekawa 2005, Symons 2006, Tan 2015]; apoptosis signal-regulating kinase 1 [Takeda 2003, Takeda 2007]; ASK1 [Takeda 2003, Takekawa 2005, Takeda 2007]; MLK-like mitogen-activated protein triple kinase [Takahashi 2003]; MLTKalpha [Takahashi 2003]; B-Raf [Calipel 2003]; B-Raf kinase [Calipel 2003]; mitogen-activated protein kinase/extracellular-regulated kinase kinase kinase-3 [Samanta 2004]; MEKK2 [Xu 2004, Takekawa 2005, Cuevas 2007]; TAO2-1 [Xu 2004]; DLK [Robitaille 2005]; dual leucine zipper-bearing kinase [Robitaille 2005]; MEK kinase 1 [Du 2003]; MAP kinase kinase kinase [Takekawa 2005, Bettinger 2007, Chen 2006, Symons 2006]; MLK [Takekawa 2005, Cuevas 2007]; Mos [Takekawa 2005]; MTK1 [Takekawa 2005]; Raf [Takekawa 2005]; TAO [Takekawa 2005]; mitogen-activated protein kinase kinase kinase [Hu 2007, Takeda 2007, Cuevas 2007]; apoptosis signal-regulating kinase 2 [Takeda 2007]; ASK2 [Takeda 2007]; MAP/ERK kinase kinase 1 [Chen 2006]; mitogen-activated protein kinase kinase kinase 1 [Oida 2007]; GCKR [Shi 2006]; germinal center kinase-related enzyme [Shi 2006]; mitogen-activated protein kinase kinase kinase kinase [Shi 2006]; C-Raf [Cuevas 2007]; MKKK [Cuevas 2007]; TPL-2 [Cuevas 2007]; MAP 3-kinase [Symons 2006, Schichl 2011]; MLK3 [Symons 2006]; transforming growth factor beta-activated kinase 1 [Symons 2006]; mitogen-activated protein kinase kinase kinase 3 [Sun 2010, Wang 2015]; mitogen-activated protein kinase/extracellular signal-regulated kinase kinase kinase 1 [Schichl 2011]; TTP kinase [Schichl 2011]
Names used in Homo sapiens: MAP3K7 [Tan 2015]; TGFbeta-activated kinase 1 [Tan 2015]; mixed lineage kinase 4 [Kim 2016]; MLK4 [Kim 2016]; BRAF [Aramini 2015]; BRAF protein serine/threonine kinase [Aramini 2015]

Protein in Mus musculus: Map3k1 (P53349) [Ito 1999, Lange-Carter 1993, Geh 2011]; Map3k4 (O08648) [Gerwins 1997, Schweifer 1997]; studied in [Huang 2003, Takeda 2003, Cuevas 2003, Zhang 2006, Witowsky 2003, Tu 2003, Cheng 2005, Fritz 2006, Du 2003, Stevens 2006, Bettinger 2007, Chen 2006, Deng 2006, Cuevas 2007, Symons 2006]; Map3k6 (Q9WTR2) [Takeda 2007]; C57BL/6 mice [Shi 2006]; Map3k7 (Q62073) [Winkel 2008]; activity requires TAB1 (TAK1 binding protein), binding of TAB1 promotes autophosphorylation of TAK1 [Di 2008]; native and mutant mice, mutant embryos are growth retarded and die in utero; normal and mutant mice, mutant mice appear normal at birth but die 7-21 days postpartum due to neurological and intestinal problems; normal and mutant mice, mutant mice die in utero due to severe vascular abnormalities [Craig 2008]; wild type embryonic fibroblast and cells with a MAP3K deletion used for experiments [Mongan 2008]; Map3k12 (Q60700) [Itoh 2011]
Reaction and mechanism in Mus musculus: ATP + a [protein]-(L-serine/L-threonine) = ADP + a [protein]-(L-serine/L-threonine) phosphate (molecular mechanism of MEKK2 and MEKK3) [Zhang 2006]
Natural substrates and products in Mus musculus: ATP + protein -> ADP + phosphoprotein (JSAP1 functions as a scaffold protein in the JNK3 cascade) [Ito 1999]; ATP + protein -> ADP + phosphoprotein (selectively regulates the c-Jun amino terminal kinase pathway) [Gerwins 1997]; ATP + MEK5; comment, then products: activated MEK5 activates ERK5 ADP + phosphorylated MEK5 [Huang 2003]; ATP + MKK4; comment, then products: a MAPKK ADP + phosphorylated MKK4 [Huang 2003]; additional information; comment, then products: MEKK2 induces the JNK signaling pathway, overview (not stated) [Huang 2003]; ATP + MKK3 -> ADP + phosphorylated MKK3 (activation of the p38 MAP kinase signaling pathway leading to apoptosis) [Takeda 2003]; ATP + MKK4 -> ADP + phosphorylated MKK4 (activation of the Jun N-terminal kinase, JNK, pathway leading to apoptosis) [Takeda 2003]; ATP + MKK6 -> ADP + phosphorylated MKK6 (activation of the p38 MAP kinase signaling pathway leading to apoptosis) [Takeda 2003]; ATP + MKK7 -> ADP + phosphorylated MKK7 (activation of the Jun N-terminal kinase, JNK, signaling pathway leading to apoptosis) [Takeda 2003]; activation mechanism of ASK1, overview, ASK1 is involved in oxidative stress-induced cell death and adaptation processes to various stresses, the enzyme is required for induction of apoptosis by e.g. Fas or TNF-alpha, or by the endoplasmic reticulum, mechanism [Takeda 2003]; ATP + MEK1 -> ADP + phosphorylated MEK1 (MEK1 activates the ERK2 signaling pathway) [Cuevas 2003]; ATP + MKK4 -> ADP + phosphorylated MKK4 (MKK4 activates the JNK signaling pathway) [Cuevas 2003, Witowsky 2003, Tu 2003]; the MAPKKKs are part of the MAPK signaling cascade, overview, MEKK1 regulates calpain-dependent cell migration via regulation of th ERK2-dependent signaling pathway and binding to focal adhesions, actinin, and FAK, overview [Cuevas 2003]; MEKK2 and MEKK3 are involved in activation of signal transduction pathways via toll-like receptor TLR, mitogen-activated protein kinases MAPK, and NF-kappaB, overview [Zhang 2006]; ATP + MKK1 -> ADP + phosphorylated MKK1 (MKK1 activates the ERK2 signaling pathway) [Witowsky 2003]; ATP + MKK -> ADP + phosphorylated MKK (induction of the JNK pathway activation) [Cheng 2005]; the enzyme is part of the MAPK signaling cascades, overview [Cheng 2005]; endogenous MEKK3 is phosphorylated on Ser526 in the response to exogenous stimuli like osmotic stress [Fritz 2006]; ATP + ERK -> ADP + phosphorylated ERK (PI3K/PKC/Raf-1-independent activation of the MEK/ERK signaling pathway) [Du 2003]
Natural substrates and products in Mus musculus: ATP + MEK -> ADP + phosphorylated MEK (PI3K/PKC/Raf-1-independent activation of the MEK/ERK signaling pathway) [Du 2003]; alterations of the intracellular milieu induced by methylglyoxal through a MEKK1-mediated and PI3K/PKC/Raf-1-independent pathway results in the modification of cell response to IGF-I for the cyclin-dependent kinase inhibitor p21Waf1/Cip1-mediated growth arrest [Du 2003]; ATP + Ror2 -> ADP + phospho-Ror2 (TGF-beta activated kinase 1, a MAPKKK, interacts with Ror2 and phosphorylates its intracellular carboxyterminal serine/thronine/proline-rich, STP, domain, Wnt-ligand binding differentially controls the Ror2/TAK1 interaction, Ror2 seems to act as a Wnt co-receptor enhancing Wnt-dependent canonical pathways while Tyr- and Ser/Thr-phosphorylation of Ror2 negatively controls the efficiency of these pathways, overview) [Winkel 2008]; induces activation of NF-kappaB reporter activity, deficiency cells show defects in TNFalpha signalling [Di 2008]; involved in the activation of NF-kappaB, negatively regulates MEKK3-induced activation of NF-kappaB reporter activity, able to autophosphorylate at multiple sites when bound to TAB1, deficiency cells show defects in TNFalpha signalling [Di 2008]; BAD + ATP -> BAD-phosphate + ADP (activation of the proapoptotic protein BAD) [Craig 2008]; phosphorylates and activates MAP kinase kinase, activates ERK and JNK pathways in cells of the imune system in response to inflammatory mediators, knockout mice show normal development but defects in inflammatory response, involved in T-cell proliferation, probably involved in cardiac myocyte differentiation [Craig 2008]; phosphorylates and activates MAP kinase kinase, activates ERK1/2 and possibly also ERK3, important function in vascular development, important physiological role in cell growth and development, related to oncogenesis [Craig 2008]; phosphorylates and activates MAP kinase kinase, activates JNK and p38MAP kinases in response to stress stimuli, knockout mice usually dying shortly after birth due to neural tube and skeletal malformations, functions in regulation of apoptosis and cell migration, possibly acts as central regulator of calcium-mediated signaling [Craig 2008]; phosphorylates and activates MAP kinase kinase, activates JNK during neuronal migration in cerebal cortex development [Craig 2008]; phosphorylates and activates MAP kinase kinase, activates the p38 pathway in response to stress and DNA damage [Craig 2008]

References:
[Ito 1999] Ito, M.; Yoshioka, K.; Akechi, M.; Yamashita, S.; Takamatsu, N.; Sugiyama, K.; Hibi, M.; Nakabeppu, Y.; Shiba, T.; Yamamoto, K.I. JSAP1, a novel jun N-terminal protein kinase (JNK)-binding protein that functions as a Scaffold factor in the JNK signaling pathway (1999), Mol. Cell. Biol., 19, 7539-7548.
[Gerwins 1997] Gerwins, P.; Blank, J.L.; Johnson, G.L. Cloning of a novel mitogen-activated protein kinase kinase kinase, MEKK4, that selectively regulates the c-Jun amino terminal kinase pathway (1997), J. Biol. Chem., 272, 8288-8295.
[Schweifer 1997] Schweifer, N.; Valk, P.J.; Delwel, R.; Cox, R.; Francis, F.; Meier-Ewert, S.; Lehrach, H.; Barlow, D.P. Characterization of the C3 YAC contig from proximal mouse chromosome 17 and analysis of allelic expression of genes flanking the imprinted Igf2r gene (1997), Genomics, 43, 285-297.
[Wang 1998] Wang, X.S.; Diener, K.; Tan, T.H.; Yao, Z. MAPKKK6, a novel mitogen-activated protein kinase kinase kinase, that associates with MAPKKK5 (1998), Biochem. Biophys. Res. Commun., 253, 33-37.
[Lange-Carter 1993] Lange-Carter, C.A.; Pleiman, C.M.; Gardner, A.M.; Blumer, K.J.; Johnson, G.L. A divergence in the MAP kinase regulatory network defined by MEK kinase and Raf (1993), Science, 260, 315-319.
[Zhou 2003] Zhou, L.; Tan, A.; Iasvovskaia, S.; Li, J.; Lin, A.; Hershenson, M.B. Ras and mitogen-activated protein kinase kinase kinase-1 coregulate activator protein-1- and nuclear factor-kappaB-mediated gene expression in airway epithelial cells (2003), Am. J. Respir. Cell Mol. Biol., 28, 762-769.
[Jia 2005] Jia, Y.; Quinn, C.M.; Bump, N.J.; Clark, K.M.; Clabbers, A.; Hardman, J.; Gagnon, A.; Kamens, J.; Tomlinson, M.J.; Wishart, N.; Allen, H. Purification and kinetic characterization of recombinant human mitogen-activated protein kinase kinase kinase COT and the complexes with its cellular partner NF-kappa B1 p105 (2005), Arch. Biochem. Biophys., 441, 64-74.
[Huang 2003] Huang, J.; Tu, Z.; Lee, F.S. Mutations in protein kinase subdomain X differentially affect MEKK2 and MEKK1 activity (2003), Biochem. Biophys. Res. Commun., 303, 532-540.
[Channavajhala 2005] Channavajhala, P.L.; Rao, V.R.; Spaulding, V.; Lin, L.L.; Zhang, Y.G. hKSR-2 inhibits MEKK3-activated MAP kinase and NF-kappaB pathways in inflammation (2005), Biochem. Biophys. Res. Commun., 334, 1214-1218.
[Takeda 2003] Takeda, K.; Matsuzawa, A.; Nishitoh, H.; Ichijo, H. Roles of MAPKKK ASK1 in stress-induced cell death (2003), Cell Struct. Funct., 28, 23-29.
[Cuevas 2003] Cuevas, B.D.; Abell, A.N.; Witowsky, J.A.; Yujiri, T.; Johnson, N.L.; Kesavan, K.; Ware, M.; Jones, P.L.; Weed, S.A.; DeBiasi, R.L.; Oka, Y.; Tyler, K.L.; Johnson, G.L. MEKK1 regulates calpain-dependent proteolysis of focal adhesion proteins for rear-end detachment of migrating fibroblasts (2003), EMBO J., 22, 3346-3355.
[Zhang 2006] Zhang, D.; Facchinetti, V.; Wang, X.; Huang, Q.; Qin, J.; Su, B. Identification of MEKK2/3 serine phosphorylation site targeted by the Toll-like receptor and stress pathways (2006), EMBO J., 25, 97-107.
[Takahashi 2003] Takahashi, M.; Gotoh, Y.; Isagawa, T.; Nishimura, T.; Goyama, E.; Kim, H.S.; Mukai, H.; Ono, Y. Regulation of a mitogen-activated protein kinase kinase kinase, MLTK by PKN (2003), J. Biochem., 133, 181-187.
[Witowsky 2003] Witowsky, J.A.; Johnson, G.L. Ubiquitylation of MEKK1 inhibits its phosphorylation of MKK1 and MKK4 and activation of the ERK1/2 and JNK pathways (2003), J. Biol. Chem., 278, 1403-1406.
[Calipel 2003] Calipel, A.; Lefevre, G.; Pouponnot, C.; Mouriaux, F.; Eychene, A.; Mascarelli, F. Mutation of B-Raf in human choroidal melanoma cells mediates cell proliferation and transformation through the MEK/ERK Pathway (2003), J. Biol. Chem., 278, 42409-42418.
[Tu 2003] Tu, Z.; Lee, F.S. Subdomain VIII is a specificity-determining region in MEKK1 (2003), J. Biol. Chem., 278, 48498-48505.
[Samanta 2004] Samanta, A.K.; Huang, H.J.; Bast, R.C., Jr.; Liao, W.S. Overexpression of MEKK3 confers resistance to apoptosis through activation of NFkappaB (2004), J. Biol. Chem., 279, 7576-7583.
[Xu 2004] Xu, B.E.; Stippec, S.; Lenertz, L.; Lee, B.H.; Zhang, W.; Lee, Y.K.; Cobb, M.H. WNK1 activates ERK5 by an MEKK2/3-dependent mechanism (2004), J. Biol. Chem., 279, 7826-7831.
[Robitaille 2005] Robitaille, H.; Proulx, R.; Robitaille, K.; Blouin, R.; Germain, L. The mitogen-activated protein kinase kinase kinase dual leucine zipper-bearing kinase (DLK) acts as a key regulator of keratinocyte terminal differentiation (2005), J. Biol. Chem., 280, 12732-12741.
[Cheng 2005] Cheng, J.; Yu, L.; Zhang, D.; Huang, Q.; Spencer, D.; Su, B. Dimerization through the catalytic domain is essential for MEKK2 activation (2005), J. Biol. Chem., 280, 13477-13482.
[Fritz 2006] Fritz, A.; Brayer, K.J.; McCormick, N.; Adams, D.G.; Wadzinski, B.E.; Vaillancourt, R.R. Phosphorylation of serine 526 is required for MEKK3 activity and association with 14-3-3 blocks dephosphorylation (2006), J. Biol. Chem., 281, 6236-6245.
[Du 2003] Du, J.; Cai, S.; Suzuki, H.; Akhand, A.A.; Ma, X.; Takagi, Y.; Miyata, T.; Nakashima, I.; Nagase, F. Involvement of MEKK1/ERK/p21Waf1/Cip1 signal transduction pathway in inhibition of IGF-I-mediated cell growth response by methylglyoxal (2003), J. Cell. Biochem., 88, 1235-1246.
[Takekawa 2005] Takekawa, M.; Tatebayashi, K.; Saito, H. Conserved docking site is essential for activation of mammalian MAP kinase kinases by specific MAP kinase kinase kinases (2005), Mol. Cell, 18, 295-306.
[Hu 2007] Hu, Q.; Shen, W.; Huang, H.; Liu, J.; Zhang, J.; Huang, X.; Wu, J.; Shi, Y. Insight into the binding properties of MEKK3 PB1 to MEK5 PB1 from its solution structure (2007), Biochemistry, 46, 13478-13489.
[Stevens 2006] Stevens, M.V.; Parker, P.; Vaillancourt, R.R.; Camenisch, T.D. MEKK4 regulates developmental EMT in the embryonic heart (2006), Dev. Dyn., 235, 2761-2770.
[Faour 2006] Faour, W.H.; He, Q.; Mancini, A.; Jovanovic, D.; Antoniou, J.; Di Battista, J.A. Prostaglandin E2 stimulates p53 transactivational activity through specific serine 15 phosphorylation in human synovial fibroblasts. Role in suppression of c/EBP/NF-kappaB-mediated MEKK1-induced MMP-1 expression (2006), J. Biol. Chem., 281, 19849-19860.
[Takeda 2007] Takeda, K.; Shimozono, R.; Noguchi, T.; Umeda, T.; Morimoto, Y.; Naguro, I.; Tobiume, K.; Saitoh, M.; Matsuzawa, A.; Ichijo, H. Apoptosis signal-regulating kinase (ASK) 2 functions as a mitogen-activated protein kinase kinase kinase in a heteromeric complex with ASK1 (2007), J. Biol. Chem., 282, 7522-7531.
[Bettinger 2007] Bettinger, B.T.; Amberg, D.C. The MEK kinases MEKK4/Ssk2p facilitate complexity in the stress signaling responses of diverse systems (2007), J. Cell. Biochem., 101, 34-43.
[Chen 2006] Chen, Z.; Cobb, M.H. Activation of MEKK1 by Rho GTPases (2006), Methods Enzymol., 406, 468-478.
[Deng 2006] Deng, M.; Chen, W.L.; Takatori, A.; Peng, Z.; Zhang, L.; Mongan, M.; Parthasarathy, R.; Sartor, M.; Miller, M.; Yang, J.; Su, B.; Kao, W.W.; Xia, Y. A role for the mitogen-activated protein kinase kinase kinase 1 in epithelial wound healing (2006), Mol. Biol. Cell, 17, 3446-3455.
[Oida 2007] Oida, Y.; Gopalan, B.; Miyahara, R.; Branch, C.D.; Chiao, P.; Chada, S.; Ramesh, R. Inhibition of nuclear factor-kappaB augments antitumor activity of adenovirus-mediated melanoma differentiation-associated gene-7 against lung cancer cells via mitogen-activated protein kinase kinase kinase 1 activation (2007), Mol. Cancer Ther., 6, 1440-1449.
[Shi 2006] Shi, C.S.; Huang, N.N.; Harrison, K.; Han, S.B.; Kehrl, J.H. The mitogen-activated protein kinase kinase kinase kinase GCKR positively regulates canonical and noncanonical Wnt signaling in B lymphocytes (2006), Mol. Cell. Biol., 26, 6511-6521.
[Cuevas 2007] Cuevas, B.D.; Abell, A.N.; Johnson, G.L. Role of mitogen-activated protein kinase kinase kinases in signal integration (2007), Oncogene, 26, 3159-3171.
[Symons 2006] Symons, A.; Beinke, S.; Ley, S.C. MAP kinase kinase kinases and innate immunity (2006), Trends Immunol., 27, 40-48.
[Winkel 2008] Winkel, A.; Stricker, S.; Tylzanowski, P.; Seiffart, V.; Mundlos, S.; Gross, G.; Hoffmann, A. Wnt-ligand-dependent interaction of TAK1 (TGF-beta-activated kinase-1) with the receptor tyrosine kinase Ror2 modulates canonical Wnt-signalling (2008), Cell. Signal., 20, 2134-2144.
[Di 2008] Di, Y.; Li, S.; Wang, L.; Zhang, Y.; Dorf, M.E. Homeostatic interactions between MEKK3 and TAK1 involved in NF-kappaB signaling (2008), Cell. Signal., 20, 705-713.
[Craig 2008] Craig, E.A.; Stevens, M.V.; Vaillancourt, R.R.; Camenisch, T.D. MAP3Ks as central regulators of cell fate during development (2008), Dev. Dyn., 237, 3102-3114.
[Mongan 2008] Mongan, M.; Tan, Z.; Chen, L.; Peng, Z.; Dietsch, M.; Su, B.; Leikauf, G.; Xia, Y. Mitogen-activated protein kinase kinase kinase 1 protects against nickel-induced acute lung injury (2008), Toxicol. Sci., 104, 405-411.
[Sun 2010] Sun, W.; Wang, H.; Zhao, X.; Yu, Y.; Fan, Y.; Wang, H.; Wang, X.; Lu, X.; Zhang, G.; Fu, S.; Yang, J. Protein phosphatase 2A acts as a mitogen-activated protein kinase kinase kinase 3 (MEKK3) phosphatase to inhibit lysophosphatidic acid-induced IkappaB kinase beta /nuclear factor-kappaB activation (2010), J. Biol. Chem., 285, 21341-21348.
[Schichl 2011] Schichl, Y.M.; Resch, U.; Lemberger, C.E.; Stichlberger, D.; de Martin, R. Novel phosphorylation-dependent ubiquitination of tristetraprolin by mitogen-activated protein kinase/extracellular signal-regulated kinase kinase kinase 1 (MEKK1) and tumor necrosis factor receptor-associated factor 2 (TRAF2) (2011), J. Biol. Chem., 286, 38466-38477.
[Tan 2015] Tan, L.; Nomanbhoy, T.; Gurbani, D.; Patricelli, M.; Hunter, J.; Geng, J.; Herhaus, L.; Zhang, J.; Pauls, E.; Ham, Y.; Choi, H.G.; Xie, T.; Deng, X.; Buhrlage, S.J.; Sim, T.; Cohen, P.; Sapkota, G.; Westover, K.D.; Gray, N.S. Discovery of type II inhibitors of TGFbeta-activated kinase 1 (TAK1) and mitogen-activated protein kinase kinase kinase kinase 2 (MAP4K2) (2015), J. Med. Chem., 58, 183-196.
[Itoh 2011] Itoh, A.; Horiuchi, M.; Wakayama, K.; Xu, J.; Bannerman, P.; Pleasure, D.; Itoh, T. ZPK/DLK, a mitogen-activated protein kinase kinase kinase, is a critical mediator of programmed cell death of motoneurons (2011), J. Neurosci., 31, 7223-7228.
[Geh 2011] Geh, E.; Meng, Q.; Mongan, M.; Wang, J.; Takatori, A.; Zheng, Y.; Puga, A.; Lang, R.A.; Xia, Y. Mitogen-activated protein kinase kinase kinase 1 (MAP3K1) integrates developmental signals for eyelid closure (2011), Proc. Natl. Acad. Sci. USA, 108, 17349-17354.
[Wang 2015] Wang, X.; Hou, Y.; Deng, K.; Zhang, Y.; Wang, D.C.; Ding, J. Structural insights into the molecular recognition between cerebral cavernous malformation 2 and mitogen-activated protein kinase kinase kinase 3 (2015), Structure, 23, 1087-1096.
[Kim 2016] Kim, S.; Ezhilarasan, R.; Phillips, E.; Gallego-Perez, D.; Sparks, A.; Taylor, D.; Ladner, K.; Furuta, T.; Sabit, H.; Chhipa, R.; Cho, J.; Mohyeldin, A.; Beck, S.; Kurozumi, K.; Kuroiwa, T.; Iwata, R.; Asai, A.; Kim, J.; Sulman, E.; Cheng, S.; Lee, L. Serine/threonine kinase MLK4 determines mesenchymal identity in glioma stem cells in an NF-kappaB-dependent manner (2016), Cancer Cell, 29, 201-213 .
[Aramini 2015] Aramini, J.; Vorobiev, S.; Tuberty, L.; Janjua, H.; Campbell, E.; Seetharaman, J.; Su, M.; Huang, Y.; Acton, T.; Xiao, R.; Tong, L.; Montelione, G. The RAS-binding domain of human BRAF protein serine/threonine kinase exhibits allosteric conformational changes upon binding HRAS (2015), Structure, 23, 1382-1393 .